Organism: Pseudomonas aeruginosa PAO1
Location: Cytoplasmic Membrane
General function: proteolysis, transport, transmembrane transport
Specific function: peptidase activity, ATPase activity, ATPase activity, coupled to transmembrane movement of substances, ATP binding

Gene Ontology
Component: integral component of membrane
Function: peptidase activity; ATPase activity; ATPase activity, coupled to transmembrane movement of substances; ATP binding
Process: proteolysis; transport; transmembrane transport

Protein: probable ATP-binding/permease fusion ABC transporter (PA1876)